# FMN regulon

Organism: Shewanella sp ANA-3
Source: RegPrecise 3
Regulator type: RNA regulatory element
Size: 1 genes in 1 operons
Method: comparative genomics reconstruction; positions are relative to the first gene's start codon

Regulated operons:
- ribB. Element: ATGCCTATCGAGCGC... at -303 (score 42.2). Genes: ribB (Shewana3_0134): 3,4-dihydroxy-2-butanone 4-phosphate synthase.

Biological process: Riboflavin biosynthesis
Effector: Flavin mononucleotide
Regulator family: RF00050
Regulog: FMN - Shewanellaceae
